Reaction: UDP (MNXM1102128) = UDP-alpha-D-glucose (MNXM1364019) + Glycogenin (MNXM93437)
Not balanced or not checked.
Compounds:
- UDP (MNXM1102128; chebi:58223), C9H11N2O12P2, charge -3, SMILES O=C1C=CN([C@@H]2O[C@H](COP(=O)([O-])OP(=O)([O-])[O-])[C@@H](O)[C@H]2O)C(=O)N1
- UDP-alpha-D-glucose (MNXM1364019; chebi:58885), C15H22N2O17P2, charge -2, SMILES O=C1C=CN([C@@H]2O[C@H](COP(=O)([O-])OP(=O)([O-])O[C@H]3O[C@H](CO)[C@@H](O)[C@H](O)[C@H]3O)[C@@H](O)[C@H]2O)C(=O)N1
- Glycogenin (MNXM93437; keggC:C01702), C10H10N2O3*2, charge 0, SMILES [*]NC(=O)[C@H](CC1=CC=C(O)C=C1)NC([*])=O

The same reaction in each source database:
- ModelSEED: UDP-glucose + GLYCOGENIN = UDP + H+

Names: glycogenin glucosyltransferase
EC numbers: 2.4.1.186 (glycogenin glucosyltransferase)
Source identifiers: ModelSEED rxn41448
MetaNetX MNXR184061
